A mathematical model
Converted automatically from a diagram. The converter did not recognize some arrows, so a reaction below may stand for an inhibition or another kind of link.

Compartments: comp_0 (size 1); Nucleus (size 1); Lysosome (size 1); Endoplasmatic Reticulum (size 1); Proliferation Cell Growth Glucose Metabolism (size 1); default (size 1)

Species
- FOS [default]: symbol species_0; initial 0; UniProt P01100 FOS
- CD247 [default]: symbol species_1; initial 0; UniProt P20963 CD247
- CD247 [default]: symbol species_2; initial 0; UniProt P20963 CD247
- IL12B [default]: symbol species_3; initial 0; UniProt P29460 IL12B
- aac72 [Proliferation Cell Growth Glucose Metabolism]: symbol species_4; initial 0
- CCL19 [default]: symbol species_5; initial 0; UniProt Q99731 CCL19
- IL12RB1 [default]: symbol species_6; initial 0; UniProt P42701 IL12RB1
- CHUK [default]: symbol species_7; initial 0; UniProt O15111 CHUK
- ITPR1 [Endoplasmatic Reticulum]: symbol species_8; initial 0; UniProt Q14643 ITPR1
- IL12RB2 [default]: symbol species_9; initial 0; UniProt Q99665 IL12RB2
- NFKB1 [default]: symbol species_10; initial 0; UniProt P19838 NFKB1
- FOS [default]: symbol species_11; initial 0; UniProt P01100 FOS
- NFATC1 [Proliferation Cell Growth Glucose Metabolism]: symbol species_12; initial 0; UniProt O95644 NFATC1
- GRB2 [default]: symbol species_13; initial 0; UniProt P62993 GRB2
- CTLA4 [Proliferation Cell Growth Glucose Metabolism]: symbol species_14; initial 0; UniProt P16410 CTLA4
- CCL28 [default]: symbol species_15; initial 0; UniProt Q9NRJ3 CCL28
- IL12B [default]: symbol species_16; initial 0; UniProt P29460 IL12B
- BAX [default]: symbol species_17; initial 0; UniProt Q07812 BAX
- DAG [Proliferation Cell Growth Glucose Metabolism]: symbol species_18; initial 0; CHEBI:84974
- f602c [Proliferation Cell Growth Glucose Metabolism]: symbol species_19; initial 0
- GSK3B [Proliferation Cell Growth Glucose Metabolism]: symbol species_20; initial 0; UniProt P49841 GSK3B
- BCL2L1  [default]: symbol species_21; initial 0; UniProt Q07817 BCL2L1
- STAT4 [Proliferation Cell Growth Glucose Metabolism]: symbol species_22; initial 0; UniProt Q14765 STAT4
- SOS1 [default]: symbol species_23; initial 0; UniProt Q07889 SOS1
- PTEN [Proliferation Cell Growth Glucose Metabolism]: symbol species_24; initial 0; UniProt P60484 PTEN
- STAT4 [default]: symbol species_25; initial 0; UniProt Q14765 STAT4
- FOXO3 [Proliferation Cell Growth Glucose Metabolism]: symbol species_26; initial 0; UniProt O43524 FOXO3
- RELA [default]: symbol species_27; initial 0; UniProt Q04206 RELA
- MAPK1 [default]: symbol species_28; initial 0; UniProt P28482 MAPK1
- bc02c [Lysosome]: symbol species_29; initial 0
- d18cc [Proliferation Cell Growth Glucose Metabolism]: symbol species_30; initial 0
- ICOS [Proliferation Cell Growth Glucose Metabolism]: symbol species_31; initial 0; UniProt Q9Y6W8 ICOS
- IKBKB [default]: symbol species_32; initial 0; UniProt O14920 IKBKB
- ddb28 [Proliferation Cell Growth Glucose Metabolism]: symbol species_33; initial 0
- IL12A [default]: symbol species_34; initial 0; UniProt P29459 IL12A
- CDKN1A [default]: symbol species_35; initial 0; UniProt P38936 CDKN1A
- IL12A [default]: symbol species_36; initial 0; UniProt P29459 IL12A
- GRAP2 [default]: symbol species_37; initial 0; UniProt O75791 GRAP2
- Deptor [default]: symbol species_38; initial 0; UniProt Q8TB45 DEPTOR
- f8f36 [Nucleus]: symbol species_39; initial 0
- LAT [default]: symbol species_40; initial 0; UniProt O43561 LAT
- TP53  [default]: symbol species_41; initial 0; UniProt P04637 TP53
- e7a1e [Nucleus]: symbol species_42; initial 0
- IL2 [default]: symbol species_43; initial 0; UniProt P60568 IL2
- IRF2BPL [default]: symbol species_44; initial 0; UniProt Q9H1B7 IRF2BPL
- HLA-DRA [default]: symbol species_45; initial 0; UniProt P01903 HLA-DRA
- c37dc [Proliferation Cell Growth Glucose Metabolism]: symbol species_46; initial 0
- DEPTOR [default]: symbol species_47; initial 0; UniProt Q8TB45 DEPTOR
- CD3E [default]: symbol species_48; initial 0; UniProt P07766 CD3E
- PIK3R1 [default]: symbol species_49; initial 0; UniProt P27986 PIK3R1
- PTPRC [Proliferation Cell Growth Glucose Metabolism]: symbol species_50; initial 0; UniProt P08575 PTPRC
- RICTOR [default]: symbol species_51; initial 0; UniProt Q6R327 RICTOR
- CD86 [comp_0]: symbol species_52; initial 0; UniProt P42081 CD86
- HLA-DRA [default]: symbol species_53; initial 0; UniProt P01903 HLA-DRA
- e3e50 [Proliferation Cell Growth Glucose Metabolism]: symbol species_54; initial 0
- MYD88 [default]: symbol species_55; initial 0; UniProt Q99836 MYD88
- CCND1 [Proliferation Cell Growth Glucose Metabolism]: symbol species_56; initial 0; UniProt P24385 CCND1
- faa66 [Nucleus]: symbol species_57; initial 0
- e1a3c [Nucleus]: symbol species_58; initial 0
- TLA [default]: symbol species_59; initial 0; UniProt P01374 LTA
- IFNG [default]: symbol species_60; initial 0; UniProt P01579 IFNG
- PIP3 [Proliferation Cell Growth Glucose Metabolism]: symbol species_61; initial 0; CHEBI:84238
- LCP2 [default]: symbol species_62; initial 0; UniProt Q13094 LCP2
- aefef [default]: symbol species_63; initial 0
- IL12RB2 [default]: symbol species_64; initial 0; UniProt Q99665 IL12RB2
- RELA [default]: symbol species_65; initial 0; UniProt Q04206 RELA
- cf476 [Proliferation Cell Growth Glucose Metabolism]: symbol species_66; initial 0
- TSC2 [default]: symbol species_67; initial 0; UniProt P49815 TSC2
- RAF1 [Proliferation Cell Growth Glucose Metabolism]: symbol species_68; initial 0; UniProt P04049 RAF1
- IP3 [Endoplasmatic Reticulum]: symbol species_69; initial 0; CHEBI:139109
- mTOR [default]: symbol species_70; initial 0; UniProt P42345 MTOR
- JUN [default]: symbol species_71; initial 0; UniProt P05412 JUN
- CDKN2A  [default]: symbol species_72; initial 0; UniProt P42771 CDKN2A
- JAK2 [default]: symbol species_73; initial 0; UniProt O60674 JAK2
- IL2 [default]: symbol species_74; initial 0; UniProt P60568 IL2
- CD3D [default]: symbol species_75; initial 0; UniProt P04234 CD3D
- TYK2 [default]: symbol species_76; initial 0; UniProt P29597 TYK2
- PIP2 [Proliferation Cell Growth Glucose Metabolism]: symbol species_77; initial 0; CHEBI:145877
- Raptor [default]: symbol species_78; initial 0; UniProt Q8N122 RPTOR
- HRAS [Proliferation Cell Growth Glucose Metabolism]: symbol species_79; initial 0; UniProt P01112 HRAS
- dfbe0 [comp_0]: symbol species_80; initial 0
- ZAP70 [Proliferation Cell Growth Glucose Metabolism]: symbol species_81; initial 0; UniProt P43403 ZAP70
- IFNB1 [default]: symbol species_82; initial 0; UniProt P01574 IFNB1
- SARS-CoV-2 Spike [default]: symbol species_83; initial 0; UniProt P0DTC2 S
- CD28 [Proliferation Cell Growth Glucose Metabolism]: symbol species_84; initial 0; UniProt P10747 CD28
- PPP33C [Proliferation Cell Growth Glucose Metabolism]: symbol species_85; initial 0; UniProt P48454 PPP3CC
- de171 [Proliferation Cell Growth Glucose Metabolism]: symbol species_86; initial 0
- CD80 [comp_0]: symbol species_87; initial 0; UniProt P33681 CD80
- CARD11 [default]: symbol species_88; initial 0; UniProt Q9BXL7 CARD11
- IFNG [default]: symbol species_89; initial 0; UniProt P01579 IFNG
- IKBKG [default]: symbol species_90; initial 0; UniProt Q9Y6K9 IKBKG
- MALT1 [default]: symbol species_91; initial 0; UniProt Q9UDY8 MALT1
- IL12B [default]: symbol species_92; initial 0; UniProt P29460 IL12B
- Ca2+ [Proliferation Cell Growth Glucose Metabolism]: symbol species_93; initial 0
- RHEB [Lysosome]: symbol species_94; initial 0; UniProt Q15382 RHEB
- f3598 [Nucleus]: symbol species_95; initial 0
- MLST8 [default]: symbol species_96; initial 0; UniProt Q9BVC4 MLST8
- TRB [default]: symbol species_97; initial 0; UniProt P0DTU4 TRB
- STAT4 [default]: symbol species_98; initial 0; UniProt Q14765 STAT4
- NFAT2 [default]: symbol species_99; initial 0; UniProt O95644 NFATC1
- c7e97 [Nucleus]: symbol species_100; initial 0
- bfe07 [Proliferation Cell Growth Glucose Metabolism]: symbol species_101; initial 0
- FYN [default]: symbol species_102; initial 0; UniProt P06241 FYN
- c8bd7 [Proliferation Cell Growth Glucose Metabolism]: symbol species_103; initial 0
- mTOR [default]: symbol species_104; initial 0; UniProt P42345 MTOR
- JUN [default]: symbol species_105; initial 0; UniProt P05412 JUN
- d18f6 [default]: symbol species_106; initial 0
- TYK2 [default]: symbol species_107; initial 0; UniProt P29597 TYK2
- IL23A [default]: symbol species_108; initial 0; UniProt Q9NPF7 IL23A
- JAK2 [default]: symbol species_109; initial 0; UniProt O60674 JAK2
- PRKCQ [Proliferation Cell Growth Glucose Metabolism]: symbol species_110; initial 0; UniProt Q04759 PRKCQ
- MAP2K2 [default]: symbol species_111; initial 0; UniProt P36507 MAP2K2
- STAT4 [default]: symbol species_112; initial 0; UniProt Q14765 STAT4
- PDPK1 [Proliferation Cell Growth Glucose Metabolism]: symbol species_113; initial 0; UniProt O15530 PDPK1
- TRA [default]: symbol species_114; initial 0; UniProt P0DTU3 TRA
- IL12A [default]: symbol species_115; initial 0; UniProt P29459 IL12A
- f5e3e [Proliferation Cell Growth Glucose Metabolism]: symbol species_116; initial 0
- TSC1 [default]: symbol species_117; initial 0; UniProt Q92574 TSC1
- ec210 [Nucleus]: symbol species_118; initial 0
- NFATC1 [Nucleus]: symbol species_119; initial 0; UniProt O95644 NFATC1
- IL23A [default]: symbol species_120; initial 0; UniProt Q9NPF7 IL23A
- cd136 [Nucleus]: symbol species_121; initial 0
- NFKBIA [default]: symbol species_122; initial 0; UniProt P25963 NFKBIA
- TNF [default]: symbol species_123; initial 0; UniProt P01375 TNF
- c0013 [Proliferation Cell Growth Glucose Metabolism]: symbol species_124; initial 0
- IFNAR1 [default]: symbol species_125; initial 0; UniProt P17181 IFNAR1
- IL4 [default]: symbol species_126; initial 0; UniProt P05112 IL4
- TNF [default]: symbol species_127; initial 0; UniProt P01375 TNF
- IL12B [default]: symbol species_128; initial 0; UniProt P29460 IL12B
- MLST8 [default]: symbol species_129; initial 0; UniProt Q9BVC4 MLST8
- MAPK3 [default]: symbol species_130; initial 0; UniProt P27361 MAPK3
- PIK3CD [default]: symbol species_131; initial 0; UniProt O00329 PIK3CD
- db4c0 [Proliferation Cell Growth Glucose Metabolism]: symbol species_132; initial 0
- CD4 [default]: symbol species_133; initial 0; UniProt P01730 CD4
- IL12RB1 [default]: symbol species_134; initial 0; UniProt P42701 IL12RB1
- STAT4 [default]: symbol species_135; initial 0; UniProt Q14765 STAT4
- BCL10 [default]: symbol species_136; initial 0; UniProt O95999 BCL10
- species_137 [default]: initial 0
- CCND1 [default]: symbol species_138; initial 0; UniProt P24385 CCND1
- HLA-DRB1 [default]: symbol species_139; initial 0; UniProt P79483 HLA-DRB3
- afb47 [Proliferation Cell Growth Glucose Metabolism]: symbol species_140; initial 0
- IL17A [default]: symbol species_141; initial 0; UniProt Q16552 IL17A
- IFNAR2 [default]: symbol species_142; initial 0; UniProt P48551 IFNAR2
- IL18R1 [default]: symbol species_143; initial 0; UniProt Q13478 IL18R1
- Ca2+ [Endoplasmatic Reticulum]: symbol species_144; initial 0
- IFNG [default]: symbol species_145; initial 0; UniProt P01579 IFNG
- CD3E [default]: symbol species_146; initial 0; UniProt P07766 CD3E
- bacab [Proliferation Cell Growth Glucose Metabolism]: symbol species_147; initial 0
- IL23R [default]: symbol species_148; initial 0; UniProt Q5VWK5 IL23R
- MAP2K1 [default]: symbol species_149; initial 0; UniProt Q02750 MAP2K1
- AKT1 [Proliferation Cell Growth Glucose Metabolism]: symbol species_150; initial 0; UniProt P31749 AKT1
- CD3G [default]: symbol species_151; initial 0; UniProt P09693 CD3G
- RASGRP1 [Proliferation Cell Growth Glucose Metabolism]: symbol species_152; initial 0; UniProt O95267 RASGRP1
- NFKB1 [default]: symbol species_153; initial 0; UniProt P19838 NFKB1
- PLCG1 [default]: symbol species_154; initial 0; UniProt P19174 PLCG1
- HLA-DRB1 [default]: symbol species_155; initial 0; UniProt P01911 HLA-DRB1
- LCK [default]: symbol species_156; initial 0; UniProt P06239 LCK

Reactions
1. id64c2c791 (biochemical reaction): db4c0 [Proliferation Cell Growth Glucose Metabolism] => STAT4 [Proliferation Cell Growth Glucose Metabolism]
   PMID 22066971
2. id79f6165 (biochemical reaction): LCK [default] => ZAP70 [Proliferation Cell Growth Glucose Metabolism]
   PMID 29237129, PMID 1423621, PMID 9489702, PMID 26473606, PMID 23530057
3. id2427873f (biochemical reaction): HRAS [Proliferation Cell Growth Glucose Metabolism] => RAF1 [Proliferation Cell Growth Glucose Metabolism]
   PMID 11406366
4. idf018b9aa: TSC2 [default] => RHEB [Lysosome]
   PMID 19143635, PMID 12172553
5. id4f650a03: AKT1 [Proliferation Cell Growth Glucose Metabolism] => GSK3B [Proliferation Cell Growth Glucose Metabolism]
   PMID 28712664
6. edc5b (biochemical reaction): ec210 [Nucleus] => f3598 [Nucleus]
   PMID 17182562, PMID 15246961, PMID 23405894, PMID 11704864, PMID 29158945
7. fa63d: d18f6 [default] => f602c [Proliferation Cell Growth Glucose Metabolism]
8. idedaf8cd9 (biochemical reaction): e7a1e [Nucleus] => ec210 [Nucleus]
9. id7ba0853 (biochemical reaction): aac72 [Proliferation Cell Growth Glucose Metabolism] => f8f36 [Nucleus]
10. idceebef67 (biochemical reaction): cf476 [Proliferation Cell Growth Glucose Metabolism] => ZAP70 [Proliferation Cell Growth Glucose Metabolism]
   PMID 29237129
11. idc72dceea (biochemical reaction): Ca2+ [Proliferation Cell Growth Glucose Metabolism] => PPP33C [Proliferation Cell Growth Glucose Metabolism]
   PMID 11861617, PMID 19375514, PMID 18515054, PMID 29517999
12. idb5a40401 (biochemical reaction): ZAP70 [Proliferation Cell Growth Glucose Metabolism] => LAT [default]
   PMID 29237129, PMID 31611699, PMID 29915297
13. b11d6 (biochemical reaction): c37dc [Proliferation Cell Growth Glucose Metabolism] => STAT4 [Proliferation Cell Growth Glucose Metabolism]
   PMID 15546391
14. id6abffb2c: PTPRC [Proliferation Cell Growth Glucose Metabolism] => LCK [default]
   PMID 9973453, PMID 9429890, PMID 17719247
15. id4864639c (biochemical reaction): PLCG1 [default] => PIP2 [Proliferation Cell Growth Glucose Metabolism]
   PMID 11395409, PMID 19375514, PMID 18515054
16. idbe467704: Ca2+ [Endoplasmatic Reticulum] <=> Ca2+ [Proliferation Cell Growth Glucose Metabolism]
   catalyst: ITPR1 [Endoplasmatic Reticulum]
   PMID 16208375, PMID 23922331, PMID 19375514, PMID 18515054
17. a5071: d18f6 [default] => db4c0 [Proliferation Cell Growth Glucose Metabolism]
18. ida7f3f815: PIP2 [Proliferation Cell Growth Glucose Metabolism] => DAG [Proliferation Cell Growth Glucose Metabolism]
   PMID 11395409, PMID 19375514, PMID 18515054
19. idc921837b (biochemical reaction): NFATC1 [Proliferation Cell Growth Glucose Metabolism] => NFATC1 [Nucleus]
20. iddfca0d3d (biochemical reaction): DAG [Proliferation Cell Growth Glucose Metabolism] => PRKCQ [Proliferation Cell Growth Glucose Metabolism]
   PMID 19375514, PMID 18515054
21. id82eae6a3 (biochemical reaction): RAF1 [Proliferation Cell Growth Glucose Metabolism] => e3e50 [Proliferation Cell Growth Glucose Metabolism]
   PMID 11406366
22. idd8c4d3f (biochemical reaction): PPP33C [Proliferation Cell Growth Glucose Metabolism] => NFATC1 [Proliferation Cell Growth Glucose Metabolism]
   PMID 19375514, PMID 18515054, PMID 29517999
23. d2ba0 (biochemical reaction): f8f36 [Nucleus] => faa66 [Nucleus]
   PMID 11402335
24. id5ca2f339 (biochemical reaction): d18cc [Proliferation Cell Growth Glucose Metabolism] => c7e97 [Nucleus]
25. c7428: AKT1 [Proliferation Cell Growth Glucose Metabolism] => FOXO3 [Proliferation Cell Growth Glucose Metabolism]
   PMID 28851713
26. c8857: CD86 [comp_0] => CD28 [Proliferation Cell Growth Glucose Metabolism]
   PMID 9784967, PMID 1847722
27. b0c58: CD80 [comp_0] => CD28 [Proliferation Cell Growth Glucose Metabolism]
   PMID 9784967, PMID 1847722
28. id38f5719c: SARS-CoV-2 Spike [default] => cf476 [Proliferation Cell Growth Glucose Metabolism]
29. id7effe3ac (biochemical reaction): Ca2+ [Proliferation Cell Growth Glucose Metabolism] => PRKCQ [Proliferation Cell Growth Glucose Metabolism]
   PMID 19375514, PMID 18515054
30. idb1b54847: CTLA4 [Proliferation Cell Growth Glucose Metabolism] => CD28 [Proliferation Cell Growth Glucose Metabolism]
   PMID 12876557, PMID 7543139, PMID 8676075
31. idba91971b (biochemical reaction): SOS1 [default] => RASGRP1 [Proliferation Cell Growth Glucose Metabolism]
   PMID 11406366
32. ide3db8c55 (biochemical reaction): RASGRP1 [Proliferation Cell Growth Glucose Metabolism] => HRAS [Proliferation Cell Growth Glucose Metabolism]
   PMID 11406366
33. ida42d85bc: GSK3B [Proliferation Cell Growth Glucose Metabolism] => NFATC1 [Proliferation Cell Growth Glucose Metabolism]
   PMID 25435019
34. id3b3c11e7 (biochemical reaction): CD28 [Proliferation Cell Growth Glucose Metabolism] => bfe07 [Proliferation Cell Growth Glucose Metabolism]
   PMID 15778376, PMID 8146197
35. id361cfed2: species_137 [default] <=> dfbe0 [comp_0]
   PMID 32155444, PMID 32726801
36. d4084 (biochemical reaction): f602c [Proliferation Cell Growth Glucose Metabolism] => STAT4 [Proliferation Cell Growth Glucose Metabolism]
   PMID 15546391
37. id3a58afa7 (biochemical reaction): PDPK1 [Proliferation Cell Growth Glucose Metabolism] => AKT1 [Proliferation Cell Growth Glucose Metabolism]
   PMID 17015696
38. id9ad77c61 (biochemical reaction): e3e50 [Proliferation Cell Growth Glucose Metabolism] => afb47 [Proliferation Cell Growth Glucose Metabolism]
   PMID 11406366
39. idf2f4332b: IL12A [default] (species_34) => c37dc [Proliferation Cell Growth Glucose Metabolism]
40. id92b5491d: IP3 [Endoplasmatic Reticulum] => ITPR1 [Endoplasmatic Reticulum]
   PMID 19375514, PMID 18515054
41. d1235 (biochemical reaction): f5e3e [Proliferation Cell Growth Glucose Metabolism] => bacab [Proliferation Cell Growth Glucose Metabolism]
   PMID 11861617
42. ab68f (biochemical reaction): c7e97 [Nucleus] => e1a3c [Nucleus]
   PMID 19710469
43. id865ab3e7 (biochemical reaction): RHEB [Lysosome] => bc02c [Lysosome]
   PMID 19143635, PMID 12172553
44. id1ebf349f (biochemical reaction): PIK3CD [default] => PIP2 [Proliferation Cell Growth Glucose Metabolism]
   PMID 17015696
45. id56f9d22c: AKT1 [Proliferation Cell Growth Glucose Metabolism] => ddb28 [Proliferation Cell Growth Glucose Metabolism]
   PMID 19143635, PMID 12172553
46. f9ba0: PIP2 [Proliferation Cell Growth Glucose Metabolism] => PIP3 [Proliferation Cell Growth Glucose Metabolism]
   PMID 17015696
47. id2c619dcb: bacab [Proliferation Cell Growth Glucose Metabolism] => NFKBIA [default]
   PMID 11861617
48. id49437383 (biochemical reaction): c8bd7 [Proliferation Cell Growth Glucose Metabolism] => AKT1 [Proliferation Cell Growth Glucose Metabolism]
   PMID 31996678
49. idc4d106af (biochemical reaction): PIP3 [Proliferation Cell Growth Glucose Metabolism] => PDPK1 [Proliferation Cell Growth Glucose Metabolism]
   PMID 17015696
50. f04d2 (biochemical reaction): afb47 [Proliferation Cell Growth Glucose Metabolism] => aac72 [Proliferation Cell Growth Glucose Metabolism]
   PMID 11406366
51. id6e8b4cd: STAT4 [Proliferation Cell Growth Glucose Metabolism] <=> d18cc [Proliferation Cell Growth Glucose Metabolism]
52. iddb78dc63 (biochemical reaction): NFATC1 [Nucleus] => cd136 [Nucleus]
   PMID 11520798, PMID 29568499
53. idd590bb87: GSK3B [Proliferation Cell Growth Glucose Metabolism] => CCND1 [Proliferation Cell Growth Glucose Metabolism]
54. idba932af9 (biochemical reaction): PRKCQ [Proliferation Cell Growth Glucose Metabolism] => f5e3e [Proliferation Cell Growth Glucose Metabolism]
   PMID 11861617
55. ea4c8: PIP2 [Proliferation Cell Growth Glucose Metabolism] => IP3 [Endoplasmatic Reticulum]
   PMID 11395409, PMID 19375514, PMID 18515054
56. id4b84b43 (biochemical reaction): DAG [Proliferation Cell Growth Glucose Metabolism] => RASGRP1 [Proliferation Cell Growth Glucose Metabolism]

This is WP5098 (SBML model, repository wikipathways/SARS-CoV-2-WikiPathways).



T-cell activation SARS-CoV-2 (Work in Progress)
[-:-] This database type is not implemented yet: ChEBI compound; resource: CHEBI:29108 [-:-] This database type is not implemented yet: ChEBI compound; resource: CHEBI:29108 [TBAR:idfe6417e8] Interaction is not connected [LINE:id6e8b4cd] Invalid interaction type. [TBAR:idd590bb87] Invalid interaction type. [TBAR:id2c619dcb] Invalid interaction type. [TRANSCRIPTION_TRANSLATION:ab68f] Invalid interaction type. [TBAR:id6abffb2c] Invalid interaction type. [LINE:idbe467704] Invalid interaction type. [TRANSCRIPTION_TRANSLATION:edc5b] Invalid interaction type. [TBAR:idb1b54847] Invalid interaction type. [LINE:id361cfed2] Invalid interaction type. [TRANSCRIPTION_TRANSLATION:d2ba0] Invalid interaction type. [TBAR:idf018b9aa] Invalid interaction type. [TBAR:ida42d85bc] Invalid interaction type. [CATALYSIS:f9ba0] Invalid interaction type. [TRANSCRIPTION_TRANSLATION:iddb78dc63] Invalid interaction type. [CATALYSIS:ea4c8] Invalid interaction type. [CATALYSIS:ida7f3f815] Invalid interaction type. [TBAR:id4f650a03] Invalid interaction type. [:f9789] Shape can not be part of reaction. Tranforming to Unknown [HeterodimerAssociationReaction:b0c58] Reaction should contain at least 2 reactants. GraphId: b0c58 [HeterodimerAssociationReaction:idf2f4332b] Reaction should contain at least 2 reactants. GraphId: idf2f4332b [HeterodimerAssociationReaction:c8857] Reaction should contain at least 2 reactants. GraphId: c8857 [BiopaxReference:f2c] Biopax publication doesn't exist. [HeterodimerAssociationReaction:id92b5491d] Reaction should contain at least 2 reactants. GraphId: id92b5491d [BiopaxReference:d4e] Biopax publication doesn't exist. [BiopaxReference:cda] Biopax publication doesn't exist. [HeterodimerAssociationReaction:id38f5719c] Reaction should contain at least 2 reactants. GraphId: id38f5719c [BiopaxReference:df3] Biopax publication doesn't exist. [HeterodimerAssociationReaction:fa63d] Reaction should contain at least 2 reactants. GraphId: fa63d [HeterodimerAssociationReaction:a5071] Reaction should contain at least 2 reactants. GraphId: a5071 [Complex:eebb8] Empty element is invalid [Complex:b1a19] Empty element is invalid [Complex:c272a] Empty element is invalid [Complex:ba94c] Empty element is invalid [Complex:a6545] Empty element is invalid [Complex:c2a88] Empty element is invalid